Organism: Homo sapiens
Location: Cell membrane; Multi-pass membrane protein
General function: Involved in G-protein coupled receptor protein signaling pathway
Specific function: Low affinity receptor for N-formyl-methionyl peptides, which are powerful neutrophils chemotactic factors. Binding of FMLP to the receptor causes activation of neutrophils. This response is mediated via a G-protein that activates a phosphatidylinositol-calcium second messenger system. The activation of LXA4R could result in an anti-inflammatory outcome counteracting the actions of proinflammatory signals such as LTB4 (leukotriene B4)
Domains: 7tm_1 (PF00001)

Associated metabolites
Calcium

Gene Ontology
Component: membrane part; intrinsic to membrane; integral to membrane; cell part
Function: peptide receptor activity, g-protein coupled; peptide receptor activity; n-formyl peptide receptor activity; molecular transducer activity; signal transducer activity; receptor activity
Process: signaling; signaling pathway; cell surface receptor linked signaling pathway; g-protein coupled receptor protein signaling pathway

References
PMID 14702039, PMID 15489334, PMID 15057824, PMID 1612600, PMID 1511907, PMID 1374236, PMID 1373134, PMID 7505609, PMID 9547339, PMID 9151906

Protein: N-formyl peptide receptor 2 (gene FPR2, UniProt P25090, HMDBP02158, locus 19q13.3-q13.4); also called FMLP-R-I, FMLP-related receptor I, Formyl peptide receptor-like 1, HM63, LXA4 receptor, Lipoxin A4 receptor, RFP